Reactions recorded in ECMDB (Escherichia coli K-12 MG1655)

D-Allose 6-phosphate <=> D-Allulose-6-phosphate (PMID 22102590, 21988831)
Adenosine triphosphate + Ribose 1,5-bisphosphate <=> ADP + Phosphoribosyl pyrophosphate (R06836; PMID 22102590, 21988831)
L-Arginine + Hydrogen ion => Agmatine + Carbon dioxide (PMID 21988831)
2 Adenosine triphosphate + Hydrogen ion => Diadenosine tetraphosphate + Pyrophosphate (PMID 21988831)
Hydrogen ion + PS(16:0/16:0) <=> Carbon dioxide + PE(14:0/14:0) (R02055; PMID 21988831)
Hydrogen ion + PS(16:0/16:0) => Carbon dioxide + PE(14:0/14:0) (PMID 21988831)
Cytidine triphosphate + Water => CDP + Hydrogen ion + Phosphate (PMID 21988831)
L-Aspartic acid + Guanosine triphosphate + Inosinic acid <=> Adenylsuccinic acid + Guanosine diphosphate + 2 Hydrogen ion + Phosphate (R01135; PMID 21988831)
L-Ascorbate 6-phosphate + Water => 3-Dehydro-L-gulonate 6-phosphate + Hydrogen ion (R07677; PMID 22102590, 21988831)
L-Xylulose 5-phosphate <=> L-Ribulose 5-phosphate (R03244; PMID 22102590, 21988831)
[3Fe-4S] damaged iron-sulfur cluster + Iron => [4Fe-4S] iron-sulfur cluster (PMID 21988831)
Adenosine 2',3'-cyclic phosphate + Water => 3'-AMP + Hydrogen ion (R03537; PMID 21988831)
Guanosine 2',3'-cyclic phosphate + Water => Guanosine 3'-phosphate + Hydrogen ion (R05135; PMID 21988831)
2',3'-Cyclic UMP + Water => 3'-UMP + Hydrogen ion (R03538; PMID 21988831)
Guanosine 3'-phosphate + Water => Guanosine + Phosphate (PMID 21988831)
2',3'-Cyclic CMP + Water => 3'-CMP + Hydrogen ion (R03929; PMID 21988831)
Water + Adenosine 3',5'-diphosphate => Adenosine monophosphate + Phosphate (PMID 21988831)
L-Alanine-D-glutamate-meso-2,6-diaminoheptanedioate-D-alanine + Adenosine triphosphate + UDP-N-Acetylmuraminate => ADP + Hydrogen ion + Phosphate + UDP-N-acetylmuramoyl-L-alanyl-D-gamma-glutamyl-meso-2,6-diaminopimelate-D-alanine (PMID 21988831)
L-alanine-D-glutamate-meso-2,6-diaminoheptanedioate + Adenosine triphosphate + UDP-N-Acetylmuraminate => ADP + Hydrogen ion + Phosphate + UDP-N-Acetylmuramoyl-L-alanyl-D-glutamyl-meso-2,6-diaminoheptanedioate (PMID 21988831)
Water + Trehalose 6-phosphate => Glucose 6-phosphate + D-Glucose (PMID 22102590, 21988831)
Adenosine triphosphate + Water + Magnesium => ADP + Hydrogen ion + Magnesium + Phosphate (PMID 21988831)
Adenosine triphosphate + tRNA(Val) + L-Valine <=> Adenosine monophosphate + Pyrophosphate + L-Valyl-tRNA(Val) (R03665; PMID 21988831)
5-Keto-D-gluconate + Hydrogen ion + NADPH <=> Gluconic acid + NADP (PMID 21988831)
5-Keto-D-gluconate + Hydrogen ion + NADH <=> D-Galactonate + NAD (PMID 21988831)
5-Keto-D-gluconate + Hydrogen ion + NADPH => D-Galactonate + NADP (PMID 21988831)
D-Mannonate <=> 2-Keto-3-deoxy-D-gluconic acid + Water (R05606; PMID 22102590, 21988831)
D-Mannonate + NAD <=> D-Fructuronate + Hydrogen ion + NADH (R02454; PMID 22102590, 21988831)
D-Galactonate + NAD => Hydrogen ion + NADH + 5-Keto-D-gluconate (PMID 21988831)
FADH2 + 2 Ferroxamine => FAD + 2 Iron + 2 ferroxamine minus Fe(3) + 2 Hydrogen ion (PMID 21988831)
2 Ferroxamine + FMNH => 2 Iron + 2 ferroxamine minus Fe(3) + Flavin Mononucleotide + 2 Hydrogen ion (PMID 21988831)
2 Ferroxamine + Reduced riboflavin => 2 Iron + 2 ferroxamine minus Fe(3) + 2 Hydrogen ion + Riboflavin (PMID 21988831)
Deoxyribose 5-phosphate <=> Acetaldehyde + D-Glyceraldehyde 3-phosphate (R01066; PMID 22102590, 21988831)
Phosphate + Thymidine <=> Deoxyribose 1-phosphate + Thymine (R01570; PMID 21988831)
Adenosine + Phosphate <=> Adenine + Ribose-1-phosphate (PMID 21988831)
Deoxyadenosine + Phosphate <=> Deoxyribose 1-phosphate + Adenine (R02557; PMID 21988831)
Adenosine triphosphate + Lipoic acid => Lipoyl-AMP + Pyrophosphate (R07770; PMID 21988831)
Adenosine triphosphate + Hydrogen ion + Caprylic acid => Adenosine monophosphate + octanoate (protein bound) + Pyrophosphate (PMID 21988831)
Lipoyl-AMP => Adenosine monophosphate + lipoate (protein bound) (PMID 21988831)
Water + Xanthosine 5-triphosphate => Hydrogen ion + Phosphate + XDP (PMID 21988831)
2'-Deoxyinosine triphosphate + Water => DIDP + Hydrogen ion + Phosphate (PMID 21988831)
2-Dehydro-3-deoxy-D-galactonate-6-phosphate <=> D-Glyceraldehyde 3-phosphate + Pyruvic acid (R01064; PMID 21988831)
Galactonic acid <=> 2-Dehydro-3-deoxy-D-galactonate + Water (R03033; PMID 22102590, 21988831)
dTDP-4-Acetamido-4,6-dideoxy-D-galactose + Undecaprenyl-diphospho-N-acetylglucosamine-N-acetylmannosaminuronate => dTDP + Hydrogen ion + Undecaprenyl-diphospho N-acetylglucosamine-N-acetylmannosaminuronate-N-acetamido-4,6-dideoxy-D-galactose (PMID 21988831)
coprogen unloaded (no Fe(III)) + Fe3+ => Ferric coprogen (PMID 21988831)
Water + (2R,4S)-2-Methyl-2,4-dihydroxydihydrofuran-3-one => (2R,4S)-2-Methyl-2,3,3,4-tetrahydroxytetrahydrofuran (PMID 21988831)
Adenosine triphosphate + Hydrogen ion + Water => Inosine triphosphate + Ammonium (PMID 21988831)
trans-Aconitic acid <=> cis-Aconitic acid (PMID 21988831)
Guanosine triphosphate + Hydrogen ion + Water => Ammonium + Xanthosine 5-triphosphate (PMID 21988831)
L-Glutamic-gamma-semialdehyde => L-D-1-Pyrroline-5-carboxylic acid + Hydrogen ion + Water (PMID 21988831)
Formaldehyde + Glutathione <=> S-(Hydroxymethyl)glutathione (PMID 21988831)
dATP + Hydrogen ion + Water => 2'-Deoxyinosine triphosphate + Ammonium (PMID 21988831)
Carbamic acid + 2 Hydrogen ion => Carbon dioxide + Ammonium (PMID 21988831)
L-2-Amino-3-oxobutanoic acid + Hydrogen ion => Aminoacetone + Carbon dioxide (PMID 21988831)
2-Isopropyl-3-oxosuccinate + Hydrogen ion => Ketoleucine + Carbon dioxide (PMID 21988831)
4,5-Dihydroxy-2,3-pentanedione => (2R,4S)-2-Methyl-2,4-dihydroxydihydrofuran-3-one (PMID 21988831)
Aerobactin + Fe3+ => Aerobactin (PMID 21988831)
Enterochelin + Fe3+ => Ferric enterobactin (PMID 21988831)
Hydrogen peroxide + L-Methionine => Water + Methionine sulfoxide (PMID 21988831)
Fe3+ + Fe(III)hydoxamate, unloaded => Fe(III)hydroxamate (PMID 21988831)
Fe3+ + Ferrichrome minus Fe(III) => Ferrichrome (PMID 21988831)